EC 1.2.3.5: glyoxylate oxidase (BRENDA)
Reaction: glyoxylate + H2O + O2 = oxalate + H2O2
Class: Oxidoreductases > Acting on the aldehyde or oxo group of donors > With oxygen as acceptor
KEGG pathways: Glyoxylate and dicarboxylate metabolism

Kasai, T.; Suzuki, I.; Asai, T. Glyoxylic oxidase system in Acetobacter (1962), Koso Kogaku Shimpojiumii, 17, 77-81.
Organisms: Gluconobacter oxydans
Natural substrates and products: glyoxylic acid + O2 + H2O <=> oxalate + H2O2
Substrates and products: glyoxylic acid + O2 + H2O <=> oxalate + H2O2 (2,6-dichlorophenolindophenol can also act as electron-acceptor)
Cofactors: independent of NAD+ and NADP+
Activators (+): Sodium azide (20 mM concentration 60% activation)
Inhibitors (-): KCN (20 mM concentration 25% inhibition)
pH optimum: 5.5

Akamatsu, Y.; Shimada, M. Partial purification and characterization of glyoxylate oxidase from the brown-rot basidiomycete Tyromyces palustris (1994), Phytochemistry, 37, 649-653.
Organisms: Tyromyces palustris
Natural substrates and products: glyoxylic acid + O2 + H2O -> oxalate + H2O2
Substrates and products: glycolaldehyde + O2 + H2O -> ?; glycolate + O2 + H2O -> ?; glyoxylic acid + O2 + H2O -> oxalate + H2O2 (2,6-dichlorophenolindophenol can also act as electron-acceptor)
Cofactors: independent of NAD+ and NADP+
Activators (+): potassium ferricyanide (1 mM concentration 158% activation)
Inhibitors (-): 4,4-dihydroxy-1,3-benzene disulfonic acid disodium salt (2 mM concentration 17% inhibition); benzoquinone (0.01 mM concentration 100% inhibition); CuSO4 (0.05 mM concentration 100% inhibition); fluoroacetate (2 mM concentration 22% inhibition); oxalate (moderate inhibitor); p-chloromercuribenzoate (0.1 mM concentration 100% inhibition)
Ki: 0.05 mM for oxalate
KM: 3.7 mM for glyoxylate
Molecular weight: 127000 Da (gel filtration)
pH optimum: 8
pH range: 6.5-8.5 (at pH 6.5 and 8.5 50% activity)
Temperature optimum: 40 °C

BRENDA reference 724143
Organisms: Klebsiella pneumoniae, Klebsiella pneumoniae SM11, Klebsiella pneumoniae SM6
Natural substrates and products: glyoxylic acid + O2 + H2O -> oxalate + H2O2 [Klebsiella pneumoniae, Klebsiella pneumoniae SM11, Klebsiella pneumoniae SM6]
Inhibitors (-): succinate (glyoxylate oxidase activity is repressed 10.7fold in the presence of succinate; glyoxylate oxidase activity is repressed 4.8fold in the presence of succinate) [Klebsiella pneumoniae]